Possible Homo sapiens genes, matched automatically to the figure's text: ITGB7, CD2, FAM111A-DT, HLA-DMA, CD28, ICOS, LINC00926, PPP3CC, CD22, HLA-DRA, NCR3, SMAD7, CD40LG, GDF7, E2F5, LINC01215, LINC01013, CD247, ITGA6, NOG, CD3D, RASGRP1, ID3, LINC00526, EBLN3P, VAV3, ITK, LINC00891, PIK3R3, SMURF2, EPB41L4A-AS1, SH2D1A, ZAP70, LCK, CD3G, FYN, PSTPIP1, CARD9, LINC01503, LINC01270, PYCARD, CARD6, IL1B, CSF2RB, PLEKHO2, IL18, CSF3R, IL18RAP, IL1R2, IFNGR2, CXCR2, CXCR1, CRNDE, TNFRSF1A, IL17RA, INHBA, IL18R1, IL10RB, PDGFA, EGF

Caption: (A) The network of RSV-correlated pathways for RNA set1. (B) The network of RSV-correlated pathways for RNA set2. Blue and green represent RNAs that are significantly down-regulated in the samples in the acute phase of infection. Red and orange represent RNAs that are significantly up-regulated in the samples in the acute phase of infection. Squares and circles separately represent long non-coding RNAs (lncRNAs) and mRNAs. Red diamonds represent the overlapped pathways.
Paper: T cell receptor signaling pathway and cytokine-cytokine receptor interaction affect the rehabilitation process after respiratory syncytial virus infection. Zuanhao Qian, et al. PeerJ. 2019;7:e7089. PMC6571000, F6
Pathway figure: T cell receptor signaling pathway and cytokine-cytokine receptor interaction affect the rehabilitation process after respiratory syncytial virus infection
